Csnk2a2: innate immunity interactions
Curated in InnateDB. Organism: Mus musculus.

Complex of 4 interactors (physical association). anti bait coimmunoprecipitation, brain, PMID 17174095
Complex of 4 interactors (physical interaction). anti tag coimmunoprecipitation, fibroblast, PMID 17174095
Csnk2a2 interacts with Sp1 (physical association). coimmunoprecipitation, macrophage, ascites, PMID 18793716
Phosphorylation of SP1 by Csnk2a2 (phosphorylation reaction; Csnk2a2 as enzyme, SP1 as enzyme target). protein kinase assay, PMID 18793716
Sp3 interacts with Csnk2a2 (physical association). coimmunoprecipitation, macrophage, ascites, PMID 18793716